Interplay model of Wnt/Beta-catenin, LPS/TLR4, and growth factors in ENS
Anti-inflammatory activity of Wnt signaling in enteric nervous system: in vitro preliminary evidences in rat primary cultures. Rosa Di Liddo, et al. J Neuroinflammation. 2015;12:23. PMC4332439, Figure 7

The interplay model of Wnt/β-catenin, LPS/TLR4, and growth factors in ENS. After the interaction of Wnt ligands with a G protein-coupled receptor (Frizzled), GSK3β is inhibited and β-catenin is released from a “scaffolding” complex consisting of Axin, adenomatous polyposis coli (APC), casein kinase 1 (CK1), and glycogen synthase kinase 3β (GSK3β). Consequently, the stabilized β-catenin shuttles to the nucleus and the transcription process of its target genes is promoted. LPS-mediated activation of TLR4 pathway or growth factor signaling involves phosphatidylinositol 3 kinase (PI3K) pathway. PI3K inactivates GSK3β through Akt, and nuclear accumulation of β-catenin occurs. In steady conditions, β-catenin is trapped at the plasma membrane by cadherins or is tagged by phosphorylation for ubiquitin-mediated degradation. In parallel, PI3K and TRAF6 inhibit IκBα and the activated heterodimer NF-κB p50/p65 translocates to the nucleus for promoting the specific gene expression.

Text mining of the figure suggests these Homo sapiens genes: LBP, TLR4, TIRAP, MYD88, IRAK4, IRAK1, TRAF6, GSK3B, APC
